MNXR188778: RE2124

Reaction: S-adenosyl-L-homocysteine (MNXM1102167) + H(+) (MNXM1) + N-methyltyramine (MNXM3670) = S-adenosyl-L-methionine (MNXM1363767) + tyramine (MNXM603)
Mass and charge balanced.
Compounds:
- S-adenosyl-L-homocysteine (MNXM1102167; chebi:57856), C14H20N6O5S, charge 0, SMILES NC1=NC=NC2=C1N=CN2[C@@H]1O[C@H](CSCC[C@H]([NH3+])C(=O)[O-])[C@@H](O)[C@H]1O
- H(+) (MNXM1; mnx:PROTON), H, charge 1, SMILES [H+]
- N-methyltyramine (MNXM3670; chebi:58155), C9H14NO, charge 1, SMILES C[NH2+]CCC1=CC=C(O)C=C1
- S-adenosyl-L-methionine (MNXM1363767; chebi:59789), C15H23N6O5S, charge 1, SMILES C[S+](CC[C@H]([NH3+])C(=O)[O-])C[C@H]1O[C@@H](N2C=NC3=C2N=CN=C3N)[C@H](O)[C@@H]1O
- tyramine (MNXM603; chebi:327995), C8H12NO, charge 1, SMILES [NH3+]CCC1=CC=C(O)C=C1
EC numbers: 2.1.1.27 (tyramine N-methyltransferase)

The same reaction in each source database:
- BiGG RE2124C (RE2124): S-Adenosyl-L-homocysteine + H+ + N-methyltyraminium = S-Adenosyl-L-methionine + Tyramine
- KEGG R02384 (S-adenosyl-L-methionine:tyramine N-methyltransferase): S-Adenosyl-L-methionine + Tyramine <=> S-Adenosyl-L-homocysteine + N-Methyltyramine
- MetaCyc TYRAMINE-N-METHYLTRANSFERASE-RXN: S-adenosyl-L-methionine + tyramine => H+ + S-adenosyl-L-homocysteine + N-methyltyramine
- Rhea 14865: tyramine + S-adenosyl-L-methionine = N-methyltyramine + S-adenosyl-L-homocysteine + H(+)
- ModelSEED rxn01717 (S-Adenosyl-L-methionine:tyramine N-methyltransferase; DIB O-methyltransferase (3,5-diiodo-4-hydroxy-benzoic acid); R02384; S-adenosyl-L-methionine:tyramine N-methyltransferase; S-adenosyl-methionine:tyramine N-methyltransferase; tyramine N-methyltransferase; tyramine methylpherase): S-Adenosyl-L-methionine + Tyramine = S-Adenosyl-homocysteine + H+ + N-Methyltyramine
- VMH RE2124C: S-Adenosyl-L-methionine + Tyramine => h + S-Adenosyl-L-homocysteine + N-methyltyraminium
